CX3CL1
Organism: Homo sapiens
Identifier: P78423
Protein name: Fractalkine

Regulation collected from pathway and interaction resources:
1. TP53 (Cellular tumor antigen p53) activates CX3CL1 [SPIKE, Wang; PMID 18431400]
2. Signalling regulators without a cited paper, each inhibits CX3CL1: CCL5, PPARG [Wang]
3. Signalling regulators without a cited paper, each activates CX3CL1: IFNG, RETN, TNF [Wang]
4. RELA (Transcription factor p65) induces transcription of CX3CL1 [CytReg, GEREDB, IntAct, DoRothEA confidence D; PMID 12631113, 18230685, 18436581, 25040843, 25494456]
5. JUN (Transcription factor Jun) induces transcription of CX3CL1 [ARACNe-GTEx, CytReg, GEREDB, IntAct, DoRothEA confidence D; PMID 12631113, 25040843]
6. TP53 (Cellular tumor antigen p53) induces transcription of CX3CL1 [CytReg, DoRothEA-reviews, RegNetwork, TRED, DoRothEA confidence A; PMID 10919640, 18431400]
7. GATA6 (Transcription factor GATA-6) induces transcription of CX3CL1 [ExTRI, NTNU.Curated; PMID 23583651]
8. GLI1 (Transcription activator GLI1) represses transcription of CX3CL1 [TFactS; PMID 19095649]
9. STAT1 (Signal transducer and activator of transcription 1-alpha/beta) induces transcription of CX3CL1 [CytReg, IntAct, PAZAR, DoRothEA confidence A; PMID 25040843]
10. STAT3 (Signal transducer and activator of transcription 3) induces transcription of CX3CL1 [CytReg, IntAct, DoRothEA confidence D; PMID 25040843]
11. WT1 (Wilms tumor protein) induces transcription of CX3CL1 [CytReg, TRRUST, DoRothEA confidence D; PMID 17430890]
12. Binding partners, no direction known: CX3CL1 [HINT, HPRD; PMID 10770945]

Intercellular roles and location: cell surface, cell surface ligand, extracellular, intracellular, ligand, plasma membrane, plasma membrane transmembrane, receptor, secreted, transmembrane, transmembrane predicted